A schematic representation of the changes that occur during the development of NAFLD/NASH (shown in yellow boxes) from the initial accumulation of triglycerides in the liver to the inflammation and fibrosis that would be seen in steatohepatitis
Nrf2: A Potential Target for New Therapeutics in Liver Disease. AM Bataille, et al. Clin Pharmacol Ther. ;92(3):340-348. PMC3704160, F2

A schematic representation of the changes that occur during the development of NAFLD/NASH (shown in yellow boxes) from the initial accumulation of triglycerides in the liver to the inflammation and fibrosis that would be seen in steatohepatitis. In addition, this schematic depicts the areas in which Nrf2 activation may positively affect this pathway and prevent the development and/or progression of this disease (shown in green circles). These deductions are based on many findings from the literature cited in the text of this review. NAFLD, nonalcoholic fatty liver disease; NASH, nonalcoholic steatohepatitis; Nrf2, nuclear erythroid 2–related factor 2; ROS, reactive oxygen species; SOD, superoxide dismutase.

Candidate Homo sapiens genes, from OCR of the figure and alias matching: SOD3, SOD2, SOD1
